Organism: Lactobacillus delbrueckii subsp. lactis

Sub-pathway: D-glyceraldehyde 3-phosphate from glycerone phosphate
Step 1 of 1: Triosephosphate isomerase, gene tpiA, UniProt Q93GB7, EC 5.3.1.1
  D-glyceraldehyde 3-phosphate = dihydroxyacetone phosphate [RHEA:18585]
  Location: Cytoplasm
  Evidence for the pathway: by sequence model

Sub-pathway: pyruvate from D-glyceraldehyde 3-phosphate
Step 2 of 5: Phosphoglycerate kinase, gene pgk, UniProt Q8GIZ5, EC 2.7.2.3
  (2R)-3-phosphoglycerate + ATP = (2R)-3-phospho-glyceroyl phosphate + ADP [RHEA:14801]
  Location: Cytoplasm
  Evidence for the pathway: by sequence model

Pathway: glycolysis (carbohydrate degradation) in Lactobacillus delbrueckii subsp. lactis.
